MNXR108661: ethyl-(R)-3-hydroxyhexanoate:NADP+ 3-oxidoreductase

Reaction: H(+) (MNXM1) + ethyl 3-oxohexanoate (MNXM2373) + NADPH (MNXM738702) = ethyl (R)-3-hydroxyhexanoate (MNXM4583) + NADP(+) (MNXM5)
Mass and charge balanced.
Compounds:
- H(+) (MNXM1; mnx:PROTON), H, charge 1, SMILES [H+]
- ethyl 3-oxohexanoate (MNXM2373; chebi:18119), C8H14O3, charge 0, SMILES CCCC(=O)CC(=O)OCC
- NADPH (MNXM738702; chebi:57783), C21H26N7O17P3, charge -4, SMILES NC(=O)C1=CN([C@@H]2O[C@H](COP(=O)([O-])OP(=O)([O-])OC[C@H]3O[C@@H](N4C=NC5=C4N=CN=C5N)[C@H](OP(=O)([O-])[O-])[C@@H]3O)[C@@H](O)[C@H]2O)C=CC1
- ethyl (R)-3-hydroxyhexanoate (MNXM4583; chebi:16641), C8H16O3, charge 0, SMILES CCC[C@@H](O)CC(=O)OCC
- NADP(+) (MNXM5; chebi:58349), C21H25N7O17P3, charge -3, SMILES NC(=O)C1=CC=C[N+]([C@@H]2O[C@H](COP(=O)([O-])OP(=O)([O-])OC[C@H]3O[C@@H](N4C=NC5=C4N=CN=C5N)[C@H](OP(=O)([O-])[O-])[C@@H]3O)[C@@H](O)[C@H]2O)=C1
EC numbers: 1.1.1.279 ((R)-3-hydroxyacid-ester dehydrogenase)

The same reaction in each source database:
- KEGG R04105 (ethyl-(R)-3-hydroxyhexanoate:NADP+ 3-oxidoreductase): Ethyl (R)-3-hydroxyhexanoate + NADP+ <=> Ethyl 3-oxohexanoate + NADPH + H+
- MetaCyc 1.2.1.55-RXN: NADP+ + ethyl (R)-3-hydroxyhexanoate = H+ + NADPH + ethyl-3-oxohexanoate
- Rhea 24352: ethyl (R)-3-hydroxyhexanoate + NADP(+) = ethyl 3-oxohexanoate + NADPH + H(+)
- ModelSEED rxn02872 (ethyl-(R)-3-hydroxyhexanoate:NADP+ 3-oxidoreductase; (R)-3-hydroxyacid-ester dehydrogenase; 3-oxo ester (R)-reductase; R04105): NADP + Ethyl (R)-3-hydroxyhexanoate = NADPH + H+ + Ethyl butyrylacetate
